2-desacetyl-2-hydroxyethyl bacteriochlorophyllide a, (cpd25549) in ModelSEED biochemistry

formula C35H37MgN4O6, charge -1, mass 634.005; SMILES CC[C@H]1C2=Cc3c(C)c4c5[n]3[Mg]36<-[N]7=C(C=c8c(C)c(C(C)O)c([n]83)=CC(=[N]->62)[C@@H]1C)[C@@H](C)[C@H](CCC(=O)[O-])C7=C5C(C(=O)OC)C4=O

Synonyms: 3-deacetyl-3-(1-hydroxyethyl)bacteriochlorophyllide a; 3-hydroxyethylbacteriochlorophyllide

MetaCyc CPD-9065

Formed in:
- 2 H+ + 3-Hydroxyethylchlorophyllide a <=> 2-desacetyl-2-hydroxyethyl bacteriochlorophyllide a, (rxn25148)
- H2O + 3-Vinylbacteriochlorophyllide a <=> 2-desacetyl-2-hydroxyethyl bacteriochlorophyllide a, (rxn25156)
Consumed in:
- 2-desacetyl-2-hydroxyethyl bacteriochlorophyllide a, <=> H+ + Bacteriochlorophyllide a (rxn25149)
- ADP + Phosphate + 2-desacetyl-2-hydroxyethyl bacteriochlorophyllide a, + 2 Oxidized-ferredoxins <=> H2O + ATP + H+ + 3-Hydroxyethylchlorophyllide a + 2 Reduced-ferredoxins (rxn43914)
- NAD + 2-desacetyl-2-hydroxyethyl bacteriochlorophyllide a, <=> NADH + Bacteriochlorophyllide a (rxn46757)